PAFAH1B1-PAFAH1B2 (Platelet-activating factor acetylhydrolase IB subunit beta, P43033, P68401), Bos taurus
============================================================

Lipid metabolism enzyme curated in SwissLipids (SLC:000000020). Curated reactions: 1.

1. 1-O-hexadecyl-2-acetyl-sn-glycero-3-phosphocholine + H2O => 1-O-hexadecyl-sn-glycero-3-phosphocholine + acetate + H+ (RHEA:40480)